Possible Homo sapiens genes, matched automatically to the figure's text: CD69, CDK4, CCND1, CDH1, MMP2, BCL2
Possible Mus musculus genes, matched automatically to the figure's text: Myc, Cd69, Cdk4, Ccnd1, Cdh1, Mmp2, Bcl2

Caption: Schematic diagram of how apatinib inhibited NSCLC. Apatinib suppressed cell proliferation, induced cell cycle arrest and apoptosis, and inhibited malignance of NSCLC cells. Mechanistically, apatinib downregulated PD-L1 and c-Myc expression through targeting VEGFR2/STAT3 pathway and induced ROS-triggered autophagy via decreasing Nrf2 and p62 in NSCLC cells. Apatinib further reduced immunosuppressive TME by suppressing PD-L1 expression in tumor-associated macrophages and partially restoring the activation of T cells
Paper: Apatinib triggers autophagic and apoptotic cell death via VEGFR2/STAT3/PD-L1 and ROS/Nrf2/p62 signaling in lung cancer. Chunfeng Xie, et al. J Exp Clin Cancer Res. 2021;40:266. PMC8385858, F8
Pathway figure: Apatinib triggers autophagic and apoptotic cell death via VEGFR2/STAT3/PD-L1 and ROS/Nrf2/p62 signaling in lung cancer
